mmu-miR-20a-5p (part 2 of 3)
Mus musculus, DIANA-TarBase

Targets supported by HITS-CLIP, continued:
Mtarc1, Mtcl2, Mtdh, Mterf3, Mtf1, Mtg1, Mthfd1l, Mthfr, Mtif2, Mtln, Mtm1, Mtmr1, Mtmr10, Mtmr12, Mtmr4, Mtmr6, Mtmr9, Mtnap1, Mtr, Mtres1, Mtrr, Mtss2, Mttp, Mturn, Mtx2,
Mug1, Mug2, Mup11, Mup3, Mup7, Musk, Mvp, Mxd1, Mxd3, Mxi1, Myb, Mybpc3, Mybph, Mycbp, Mycbp2, Mycl, Mycn, Myd88, Myf5, Myh1, Myh11, Myh3, Myh4, Myh6, Myh8,
Myl12b, Myl3, Mylk, Mylk3, Mylk4, Mylpf, Mynn, Myo10, Myo18a, Myo18b, Myo1b, Myo1d, Myo1g, Myo5a, Myo6, Myo9a, Myocd, Myom1, Myom2, Myorg, Myoz2, Mysm1, N4bp1, N4bp2, N4bp2l1,
N4bp2l2, NA, Naa15, Naa16, Naa30, Naa35, Naa40, Naa60, Naalad2, Nab1, Nabp1, Nacc2, Nadk, Nadk2, Nae1, Naf1, Naglu, Naif1, Naip2, Naip6, Nanos1, Narf, Nars2, Nat8f2, Natd1,
Nav1, Nav2, Naxd, Nbas, Nbea, Nbeal1, Nbeal2, Ncapd3, Ncapg, Ncapg2, Ncbp2as2, Nceh1, Nck1, Nck2, Nckap1l, Ncoa1, Ncoa2, Ncoa3, Ncoa5, Ncoa6, Ncoa7, Ncor2, Ndfip1, Ndfip2, Ndrg2,
Ndrg4, Ndst2, Ndufab1, Ndufaf3, Ndufaf4, Ndufb2, Neb, Nebl, Necap1, Nectin3, Nedd1, Neil1, Nek1, Nek2, Nek4, Nek6, Nek7, Nemf, Nemp1, Neurl4, Nfat5, Nfatc2, Nfia, Nfib, Nfil3,
Nfkbiz, Nfrkb, Nfu1, Nfxl1, Nfya, Nfyb, Ngly1, Nhlrc2, Nhsl1, Nhsl3, Niban1, Nicn1, Nif3l1, Nifk, Nin, Nipa2, Nipal3, Nipsnap3b, Nit1, Nit2, Nkap, Nkapd1, Nkrf, Nktr, Nlk,
Nln, Nlrc5, Nlrx1, Nmd3, Nme1, Nme4, Nmnat3, Nmt2, Nnmt, Noazfp, Noc4l, Noct, Nol10, Nol11, Nol3, Nol4l, Nol8, Nop16, Nop53, Nop58, Nop9, Nopchap1, Nosip, Notch1, Notch4,
Nox4, Npas2, Npat, Npc1, Nphp3, Nppa, Nr1d1, Nr1d2, Nr1h2, Nr1h3, Nr2c1, Nr2c2, Nr2f2, Nr2f6, Nr3c2, Nr4a1, Nr4a2, Nr4a3, Nr5a2, Nrap, Nrde2, Nrip1, Nrn1, Nrros, Nsd3,
Nsg2, Nsmaf, Nsun3, Nsun4, Nsun6, Nt5c3, Nt5dc1, Nt5dc3, Ntn4, Ntng2, Nuak2, Nucks1, Nudcd2, Nudt12, Nudt18, Nudt21, Nudt5, Nudt7, Numb, Nup133, Nup155, Nup160, Nup210, Nup35, Nup37,
Nup42, Nup43, Nup50, Nup98, Nus1, Nvl, Nxpe2, Nxpe3, Nxt2, Oard1, Oas2, Oas3, Obscn, Obsl1, Ocln, Ocrl, Ofd1, Oga, Ogfod1, Ogfod2, Ogfrl1, Oip5, Olfm1, Olfml1, Olfml2a,
Onecut1, Onecut2, Opa1, Ophn1, Optn, Orai1, Orai3, Orc2, Orc3, Orc5, Ormdl1, Osbp2, Osbpl11, Osbpl1a, Osbpl2, Osbpl3, Osbpl7, Osbpl8, Osgin2, Osm, Osmr, Ostf1, Ostm1, Otud1, Otud6b,
Otud7b, Otulin, Otulinl, Ovca2, Oxa1l, Oxnad1, Oxr1, Oxsm, Oxsr1, P2ry1, P2ry10, P2ry10b, P4ha2, Pabir1, Pacs1, Pacsin3, Paf1, Pafah1b2, Pag1, Pagr1a, Pah, Paip2b, Pak1ip1, Pak2, Pak3,
Pak4, Pakap, Palb2, Pald1, Pals1, Pan2, Pan3, Pank1, Pank2, Panx1, Papolg, Paqr3, Paqr4, Paqr7, Paqr9, Pard6b, Pard6g, Parg, Parm1, Parn, Parp14, Parp4, Parp6, Parp8, Parpbp,
Parvb, Parvg, Pask, Patj, Patl1, Patz1, Pax7, Paxbp1, Paxip1, Pbk, Pbrm1, Pbx2, Pbx3, Pcca, Pccb, Pcdh7, Pcdhb17, Pcdhb18, Pcdhga1, Pcgf3, Pcgf5, Pcgf6, Pcmtd1, Pcmtd2, Pcnp,
Pcnt, Pcnx4, Pcp4l1, Pctp, Pcyt1a, Pcyt1b, Pdcd10, Pdcd11, Pdcd1lg2, Pdcd4, Pdcd5, Pdcd7, Pdcl, Pde2a, Pde3a, Pde4a, Pde4b, Pde4d, Pde4dip, Pde5a, Pde7a, Pde8a, Pdgfb, Pdhx, Pdik1l,
Pdk1, Pdk2, Pdlim3, Pdp1, Pdp2, Pdpk1, Pdpr, Pds5a, Pds5b, Pdss1, Pdxk, Peak1, Pecr, Peli1, Peli2, Pepd, Per1, Per3, Perp, Pex1, Pex14, Pex6, Pfas, Pfkfb1, Pfkfb2,
Pfkfb3, Pfkfb4, Pfkp, Pfn2, Pgam2, Pgap1, Pgap2, Pggt1b, Pgls, Pglyrp2, Pgm1, Pgm2l1, Pgm3, Pgm5, Pgp, Pgpep1, Pgs1, Phactr2, Phactr4, Phaf1, Phf1, Phf12, Phf13, Phf14, Phf20,
Phf20l1, Phf21a, Phf3, Phf6, Phf8, Phip, Phka2, Phkb, Phlpp1, Phlpp2, Phrf1, Phtf2, Phyh, Phyhd1, Pi15, Pi4k2a, Pi4k2b, Pi4ka, Pias1, Pibf1, Pick1, Pif1, Pigc, Pigg, Pigk,
Pign, Pigo, Pigq, Pigr, Pigu, Pigv, Pigx, Pik3c2a, Pik3c2b, Pik3c3, Pik3ca, Pik3cb, Pik3cd, Pik3cg, Pik3ip1, Pik3r1, Pik3r3, Pik3r4, Pik3r5, Pikfyve, Pim1, Pim3, Pinx1, Pip4k2b, Pip4p1,
Pip4p2, Pip5k1b, Pipox, Pir, Pirb, Pirt, Pisd, Pithd1, Pitpnc1, Pitx2, Pkd1, Pkia, Pkn1, Pknox1, Pkp2, Pkp4, Pla2g15, Pla2g6, Plaa, Plaat3, Plag1, Plagl2, Plaur, Plbd1, Plcb4,
Plcd1, Plcd3, Plce1, Plcl2, Plcxd2, Pld1, Plek, Plekha1, Plekha2, Plekha3, Plekha6, Plekha7, Plekha8, Plekhf2, Plekhg5, Plekhh1, Plekhj1, Plekhm1, Plekhm2, Plekhm3, Plg, Plin4, Plin5, Plk4, Pln,
Plod2, Plpp3, Plpp5, Plscr4, Plxdc1, Plxna2, Plxna3, Plxnb1, Plxnc1, Plxnd1, Pm20d2, Pmaip1, Pmepa1, Pmm2, Pnisr, Pnkd, Pnma8b, Pno1, Pnp, Pnpla2, Pnpla7, Pnpla8, Podnl1, Podxl, Pofut1,
Pofut4, Pogk, Poglut2, Poglut3, Pogz, Pole, Pole2, Polg, Polh, Polk, Poll, Polr1a, Polr1e, Polr2h, Polr2l, Polr3a, Polr3b, Polr3c, Polr3e, Polr3f, Polr3g, Polr3gl, Polr3k, Pom121, Pomgnt1,
Pomk, Pomp, Pon1, Popdc1, Popdc2, Porcn, Pot1a, Pou2f1, Pou2f2, Pou6f1, Ppara, Ppard, Ppargc1a, Ppargc1b, Ppat, Ppfia1, Ppfibp2, Pphln1, Ppig, Ppil3, Ppil4, Ppip5k2, Ppm1a, Ppm1b, Ppm1d,
Ppm1f, Ppm1h, Ppm1k, Ppm1l, Ppme1, Ppp1r12b, Ppp1r12c, Ppp1r13b, Ppp1r13l, Ppp1r14c, Ppp1r16b, Ppp1r2, Ppp1r21, Ppp1r35, Ppp1r37, Ppp1r3a, Ppp1r3b, Ppp1r3e, Ppp1r3g, Ppp1r7, Ppp1r9a, Ppp2r2a, Ppp2r3a, Ppp2r5a, Ppp3ca,
Ppp3cb, Ppp3cc, Ppp4r3a, Ppp4r3b, Ppp6c, Ppt2, Pptc7, Ppwd1, Prag1, Prcp, Prdm1, Prdm15, Prdm16, Prdm2, Prdm4, Prdm5, Prelp, Prepl, Prex1, Prex2, Prg4, Prickle3, Prkaa1, Prkaa2, Prkab2,
Prkag2, Prkar2a, Prkca, Prkcb, Prkcd, Prkce, Prkch, Prkcq, Prkd2, Prkdc, Prkg2, Prkx, Prlr, Prmt3, Prmt9, Proc, Prodh2, Pros1, Proser1, Proser2, Prpf18, Prpf39, Prps1, Prps1l3, Prps2,
Prr11, Prr12, Prr14, Prr14l, Prr15, Prr5, Prrc1, Prrc2c, Prrg1, Prune2, Prxl2c, Psd3, Psen2, Pskh1, Psmb8, Psmb9, Psmd5, Psmd9, Psme2b, Psme4, Pspc1, Pstpip2, Ptar1, Ptbp2, Ptbp3,
Ptcd1, Ptcd3, Ptch1, Ptdss1, Pter, Ptger2, Ptger4, Ptgfr, Ptgir, Ptgr2, Ptk2b, Ptp4a1, Ptp4a3, Ptpn1, Ptpn13, Ptpn14, Ptpn21, Ptpn3, Ptpn4, Ptpn6, Ptpn7, Ptpn9, Ptprb, Ptprc, Ptprd,
Ptprg, Ptprj, Ptpro, Ptrh2, Ptrhd1, Pts, Pum3, Pura, Purb, Pus1, Pvr, Pwwp2a, Pwwp3a, Pxdc1, Pxk, Pxmp2, Pxmp4, Pygl, Pygm, Pyroxd2, Qki, Qpct, Qpctl, Qprt, Qser1,
R3hcc1l, R3hdm1, Rab11fip2, Rab11fip3, Rab11fip5, Rab21, Rab22a, Rab23, Rab2b, Rab33b, Rab37, Rab39a, Rab3a, Rab3gap2, Rab3ip, Rab43, Rab6b, Rab8b, Rabep1, Rabggta, Rabif, Rabl2, Rac2, Rad17, Rad18,
Rad50, Rad51ap1, Rad51b, Rad52, Rad54b, Rad54l, Rad54l2, Rai1, Rala, Ralbp1, Ralgapa1, Ralgapa2, Ralgapb, Ralgps1, Ralgps2, Ranbp10, Ranbp9, Rap1gap2, Rap2a, Rap2b, Rap2c, Rapgef2, Rapgef4, Rapgef6, Rapgefl1,
Raph1, Rara, Rars2, Rasa1, Rasa3, Rasal2, Rasal3, Rasd1, Rasgef1a, Rasgef1b, Rasgrp1, Rasl11b, Rassf2, Rassf3, Raver1, Rb1, Rb1cc1, Rbbp5, Rbbp9, Rbfa, Rbl1, Rbl2, Rbm12, Rbm12b2, Rbm14,
Rbm15, Rbm15b, Rbm18, Rbm20, Rbm24, Rbm26, Rbm27, Rbm33, Rbm34, Rbm4, Rbm43, Rbm47, Rbm4b, Rbm5, Rbm6, Rbms3, Rbmx, Rbp4, Rbsn, Rc3h1, Rc3h2, Rcan2, Rcan3, Rcbtb1, Rcbtb2,
Rcc1, Rcc1l, Rce1, Rchy1, Rcl1, Rcor1, Rcor3, Rdh10, Rdh14, Rdh5, Rdm1, Reck, Reep1, Reep6, Rel, Relch, Rell1, Reln, Reps1, Reps2, Resf1, Ret, Retreg1, Retsat, Rexo2,
Rfc2, Rffl, Rftn1, Rftn2, Rfwd3, Rfx3, Rfx5, Rfx7, Rgcc, Rgl2, Rgma, Rgmb, Rgn, Rgp1, Rgs1, Rgs12, Rgs16, Rgs2, Rgs5, Rhbdd1, Rhbdf2, Rhno1, Rhobtb1, Rhobtb2, Rhobtb3,
Rhof, Rhot1, Rhot2, Ric1, Ric8b, Rida, Rif1, Rinl, Rint1, Riok1, Riox2, Ripk1, Ripor2, Rlf, Rlim, Rmc1, Rmdn1, Rmdn3, Rmi1, Rmi2, Rmnd5a, Rmnd5b, Rmp24, Rnaseh2a, Rnasel,
Rnf103, Rnf11, Rnf111, Rnf115, Rnf121, Rnf122, Rnf128, Rnf13, Rnf130, Rnf138, Rnf139, Rnf141, Rnf144b, Rnf145, Rnf146, Rnf149, Rnf150, Rnf152, Rnf157, Rnf169, Rnf180, Rnf19a, Rnf2, Rnf20, Rnf207,
Rnf216, Rnf217, Rnf220, Rnf24, Rnf38, Rnf40, Rnf41, Rnf44, Rnf6, Rnf8, Rnft1, Rnmt, Rnpep, Ro60, Robo1, Rock1, Rock2, Ror1, Rora, Rp1, Rp2, Rpap1, Rpap2, Rpf1, Rpf2,
Rpgrip1l, Rpia, Rpp38, Rpp40, Rprd2, Rps6ka1, Rps6ka3, Rps6ka4, Rps6ka5, Rps6kb1, Rptor, Rpusd1, Rpusd3, Rpusd4, Rrad, Rragd, Rreb1, Rrp1b, Rsad2, Rsbn1, Rsbn1l, Rsf1, Rspry1, Rsrc1, Rsrc2,
Rtf1, Rubcn, Rufy2, Rundc1, Runx1, Runx1t1, Runx2, Runx3, Rusc1, Rwdd4a, Rxrg, Rxylt1, Ryr1, Ryr2, S100pbp, S1pr1, S1pr2, Sacm1l, Sacs, Sall4, Samd10, Samd12, Samd4, Samd4b, Samd8,
Samd9l, Samm50, Sanbr, Sap130, Sap18, Sap30, Sar1b, Sardh, Sart1, Sash1, Sash3, Satb1, Satb2, Sbf2, Sbk1, Sbno1, Sc5d, Scaf4, Scai, Scamp1, Scamp2, Scarb2, Sccpdh, Scfd1, Schip1,
Scml4, Scn4a, Scn5a, Scoc, Scrn3, Scube2, Scyl2, Scyl3, Sdad1, Sdccag8, Sde2, Sdhaf1, Sdhaf2, Sdsl, Sec11a, Sec14l2, Sec16b, Sec22a, Sec22c, Sec23ip, Sec24a, Sec24b, Sec31b, Sec61a2, Secisbp2l,
Sel1l, Selenbp1, Selenoi, Selenop, Selenos, Sell, Selp, Sema3a, Sema4b, Sema4c, Sema4d, Sema4f, Sema6a, Sema6d, Sema7a, Senp1, Senp2, Senp5, Senp6, Senp7, Sephs2, Sepsecs, Septin10, Septin11, Septin2,
Septin5, Septin6, Septin7, Septin8, Septin9, Serbp1, Serhl, Serinc5, Serpina10, Serpina12, Serpina1a, Serpina1b, Serpina1c, Serpina1d, Serpina1e, Serpina3g, Serpina3k, Serpina6, Serpinb6b, Serpinc1, Serpind1, Serpine1, Serpine2, Sertad1, Sertad2,
Sesn1, Sesn2, Sesn3, Sestd1, Setbp1, Setd1a, Setd2, Setdb1, Setx, Sf3b5, Sfi1, Sfmbt1, Sfmbt2, Sfxn5, Sgca, Sgcb, Sgcd, Sgcg, Sgk1, Sgk2, Sgk3, Sgms1, Sgms2, Sgpp1, Sgtb,
Sh2b3, Sh2d1a, Sh3bgr, Sh3bp2, Sh3bp5, Sh3d19, Sh3gl3, Sh3kbp1, Sh3rf1, Shank2, Shank3, Shc4, Shcbp1, Shld1, Shoc2, Shprh, Shq1, Shroom3, Shtn1, Siah1a, Siah2, Sidt2, Sigirr, Sik1, Sik2,
Sike1, Sipa1l3, Sirpa, Sirt1, Sirt4, Sirt7, Ska2, Skic3, Skida1, Skp2, Sla, Slain1, Slamf7, Slc10a1, Slc10a3, Slc10a5, Slc10a7, Slc11a1, Slc11a2, Slc12a2, Slc12a6, Slc12a7, Slc15a4, Slc16a1, Slc16a10,
Slc16a12, Slc16a2, Slc16a3, Slc17a2, Slc17a5, Slc17a8, Slc18a2, Slc18b1, Slc19a2, Slc1a2, Slc1a4, Slc1a5, Slc20a2, Slc22a23, Slc23a2, Slc25a10, Slc25a12, Slc25a13, Slc25a15, Slc25a16, Slc25a20, Slc25a22, Slc25a23, Slc25a25, Slc25a26,
Slc25a30, Slc25a32, Slc25a33, Slc25a35, Slc25a36, Slc25a37, Slc25a40, Slc25a42, Slc25a46, Slc25a51, Slc26a2, Slc29a2, Slc29a3, Slc2a12, Slc2a3, Slc2a6, Slc30a1, Slc30a4, Slc30a5, Slc30a6, Slc30a9, Slc31a1, Slc31a2, Slc33a1, Slc35a1,
Slc35a3, Slc35a5, Slc35b1, Slc35b3, Slc35c1, Slc35d1, Slc35d2, Slc35d3, Slc35e2, Slc35f5, Slc35h1, Slc36a1, Slc36a4, Slc37a2, Slc38a1, Slc38a9, Slc39a10, Slc39a14, Slc39a9, Slc3a1, Slc40a1, Slc41a1, Slc41a2, Slc43a2, Slc45a3,
Slc45a4, Slc46a3, Slc49a3, Slc49a4, Slc4a1ap, Slc4a7, Slc52a2, Slc5a3, Slc60a2b, Slc67a2, Slc6a7, Slc6a8, Slc71a2, Slc72a1, Slc7a1, Slc7a2, Slc7a6, Slc8a1, Slc8a2, Slc9a6, Slc9a7, Slc9a8, Slc9a9, Slco1b2, Slco2a1,
Slco4a1, Slco5a1, Slf1, Slfn1, Slfn2, Slfn5, Slk, Slmap, Slx1b, Slx4, Smad1, Smad2, Smad3, Smad5, Smad6, Smad7, Smap2, Smarca2, Smarcad1, Smarcb1, Smarcd1, Smarcd2, Smc5, Smco4, Smcr8,
Smg1, Smg6, Smim10l1, Smim10l2a, Smim12, Smim14, Smim15, Smim7, Smim8, Smoc2, Smox, Smpd1, Smpd2, Smpd4, Smpdl3a, Smpdl3b, Smtn, Smug1, Smurf1, Smurf2, Smyd3, Smyd5, Snai1, Snap23, Snapc1,
Snf8, Snn, Snrk, Sntb1, Sntb2, Snx13, Snx14, Snx16, Snx18, Snx19, Snx25, Snx30, Snx33, Snx7, Soat1, Sobp, Socs1, Socs2, Socs3, Socs4, Socs6, Socs7, Sorbs2, Sorl1, Sort1,
Sos1, Sowahb, Sowahc, Sox18, Sox6, Sox9, Sp2, Sparcl1, Spast, Spata1, Spata13, Spata2, Spdl1, Speg, Spen, Spidr, Spin4, Spindoc, Spire1, Spn, Spopl, Sppl2a, Sppl2b, Spr, Spred1,
Spred2, Spring1, Sprtn, Spry1, Spry2, Spryd3, Spryd4, Spsb1, Sptb, Sptlc2, Sptssa, Spty2d1, Sqor, Srbd1, Srcap, Srd5a3, Srek1, Srek1ip1, Srfbp1, Srgap2, Srgap3, Srgn, Srp54c, Srp9, Srpk1,
Srpk2, Srprb, Srxn1, Ss18l1, Ssbp2, Ssh1, Ssh2, Sspn, Ssx2ip, St3gal1, St3gal4, St3gal6, St6gal1, St6galnac4, St7l, St8sia1, St8sia4, Stab1, Stag1, Stam, Stam2, Stap1, Stap2, Stard13, Stard3nl,
Stard5, Stard6, Stard7, Stard9, Stat1, Stat4, Stat5b, Stbd1, Stc1, Steap2, Steep1, Stil, Stimate, Sting1, Stk10, Stk11ip, Stk17b, Stk26, Stk35, Stk38l, Stk39, Stk4, Stk40, Ston2, Stox2,
Strbp, Strip2, Strn, Strn3, Strn4, Stx11, Stx16, Stx17, Stx3, Stx6, Stx7, Stx8, Stxbp2, Stxbp3, Stxbp5, Styxl2, Sucnr1, Suco, Suds3, Sufu, Sugt1, Sulf1, Suox, Supt20, Supt3,
Supt7l, Supv3l1, Susd3, Susd6, Suv39h2, Svil, Swap70, Swsap1, Swt1, Syce2, Syde2, Syk, Syncrip, Syne1, Syne2, Syne3, Syne4, Synj1, Synj2, Synpo2, Synrg, Sypl1, Sytl2, Syvn1, Szt2,
Tab1, Tab3, Tacc1, Tacc2, Tada1, Taf1, Taf12, Taf13, Taf1d, Taf3, Taf4, Taf4b, Taf5, Taf7, Tanc2, Tank, Taok1, Taok2, Tapt1, Tarbp2, Tars3, Tasor, Tasor2, Tasp1, Tat,
Tatdn2, Tbc1d1, Tbc1d10b, Tbc1d12, Tbc1d14, Tbc1d16, Tbc1d22b, Tbc1d24, Tbc1d2b, Tbc1d30, Tbc1d31, Tbc1d32, Tbc1d4, Tbc1d5, Tbc1d7, Tbc1d8, Tbc1d8b, Tbc1d9, Tbc1d9b, Tbcb, Tbccd1, Tbcd, Tbce, Tbcel, Tbck,
Tbk1, Tbkbp1, Tbl1xr1, Tbp, Tbpl1, Tbrg4, Tbx20, Tbx21, Tbx3, Tcaf1, Tcaim, Tcea1, Tceanc, Tceanc2, Tcf7, Tcf7l2, Tcn2, Tcp11l2, Tdo2, Tdp2, Tdrkh, Tead1, Tec, Tedc2, Tek,
Tenm3, Tenm4, Tent2, Tent4a, Tent4b, Tent5a, Tent5c, Tep1, Tepsin, Terf1, Terf2ip, Tes, Tes3-ps, Tesmin, Tet1, Tet2, Tex10, Tex2, Tfam, Tfb1m, Tfcp2, Tfdp2, Tfeb, Tfip11, Tfpi,
Tfr2, Tfrc, Tgds, Tgfb1i1, Tgfbr1, Tgfbr3, Tgm2, Tgoln1, Tgs1, Thada, Thap1, Thap11, Thap12, Thap2, Thap4, Thbs4, Themis, Thg1l, Thnsl1, Thoc1, Thoc2, Thoc5, Thoc6, Thop1, Thrb,
Thumpd1, Thumpd3, Tia1, Tiam1, Tiam2, Tigar, Tigd2, Tigit, Timm10b, Timm17b, Timm44, Tiparp, Tirap, Tjp1, Tjp3, Tk2, Tkfc, Tlcd3a, Tlcd4, Tle3, Tlk1, Tln2, Tlnrd1, Tlr13, Tlr3,
Tlr4, Tm2d1, Tm4sf1, Tm6sf1, Tmbim1, Tmc6, Tmc7, Tmcc1, Tmcc3, Tmco1, Tmco6, Tmed5, Tmed7, Tmed8, Tmem101, Tmem102, Tmem106b, Tmem117, Tmem126a, Tmem126b, Tmem127, Tmem129, Tmem131, Tmem131l, Tmem135,
Tmem143, Tmem154, Tmem156, Tmem163, Tmem167, Tmem168, Tmem170b, Tmem18, Tmem181a, Tmem183a, Tmem185b, Tmem186, Tmem209, Tmem214, Tmem219, Tmem230, Tmem243, Tmem248, Tmem263, Tmem268, Tmem37, Tmem38a, Tmem39b, Tmem45a, Tmem47,
Tmem50b, Tmem60, Tmem62, Tmem64, Tmem65, Tmem68, Tmem69, Tmem70, Tmem71, Tmem86a, Tmem87a, Tmem87b, Tmem94, Tmf1, Tmod1, Tmppe, Tmprss13, Tmprss6, Tmt1b, Tmtc2, Tmx3, Tmx4, Tnf, Tnfaip3, Tnfaip8,
Tnfaip8l1, Tnfaip8l2, Tnfrsf11a, Tnfrsf13b, Tnfrsf18, Tnfrsf19, Tnfrsf21, Tnfrsf26, Tnfrsf4, Tnfsf10, Tnfsf11, Tnfsf12, Tnfsf14, Tnfsf8, Tnik, Tnks, Tnni3k, Tnnt1, Tnnt2, Tnnt3, Tnpo1, Tnrc6b, Tnrc6c, Tns1, Tob1,
Tob2, Tollip, Tom1l2, Tomm20, Tomm34, Tomm70a, Top2b, Tor4a, Tox, Tox4, Tpcn1, Tpcn2, Tpd52, Tpp2, Tprkb, Tradd, Traf1, Traf2, Traf3ip2, Traf6, Trak1, Trak2, Tram2, Trappc10, Trappc11,
Trappc12, Trappc13, Trappc4, Trappc5, Trappc8, Trat1, Trdmt1, Trerf1, Trib1, Trib2, Trim16, Trim2, Trim23, Trim24, Trim25, Trim30d, Trim32, Trim34a, Trim36, Trim37, Trim41, Trim54, Trim55, Trim56, Trim63,
Trim8, Trio, Trip10, Trip11, Trmt10b, Trmt10c, Trmt11, Trmt1l, Trmt5, Trmt6, Trp53bp1, Trp53bp2, Trp53inp1, Trp53inp2, Trps1, Trpv2, Trub2, Tsc1, Tsc22d2, Tsc22d3, Tsg101, Tshz1, Tsku, Tsn, Tspan12,
Tspan13, Tspan5, Tspan6, Tsr1, Tsr3, Tst, Tstd3, Ttbk2, Ttc13, Ttc14, Ttc17, Ttc19, Ttc21b, Ttc27, Ttc28, Ttc33, Ttc38, Ttc39b, Ttc4, Ttc7, Ttc8, Tti1, Ttll12, Ttll4, Ttll5,
Ttn, Ttpa, Ttpal, Ttr, Tuba4a, Tuba8, Tube1, Tubgcp5, Tubgcp6, Tuft1, Tulp4, Tusc2, Tusc3, Tut1, Tut4, Tvp23b, Twf2, Txlnb, Txndc11, Txndc16, Txndc9, Tyk2, U2surp, Uba5, Uba6,
Uba7, Ubac1, Ubac2, Ubald1, Ubald2, Ubap1, Ubash3a, Ubc, Ube2a, Ube2d1, Ube2d2a, Ube2d3, Ube2e1, Ube2e2, Ube2f, Ube2g1, Ube2k, Ube2q2, Ube2v2, Ube2w, Ube3a, Ube3c, Ube4a, Ubfd1, Ubl3,
Ubl4a, Ubn1, Ubn2, Ubp1, Ubr1, Ubr2, Ubr4, Ubr7, Ubtd1, Ubxn2b, Ubxn7, Uchl5, Ucp2, Uevld, Ufl1, Ufsp2, Uggt1, Uggt2, Ugt1a1, Ugt1a5, Ugt1a7c, Ugt2a3, Ugt2b1, Ugt2b34, Ugt2b35,
Ugt2b36, Ugt2b5, Ugt3a1, Ugt3a2, Ulk2, Umad1, Umps, Unc119b, Unc13d, Unc45b, Unc50, Unkl, Uox, Upf2, Upp2, Uqcc1, Uqcc6, Urb1, Urb2, Urgcp, Uri1, Uroc1, Usf3, Usp10, Usp12,
Usp13, Usp15, Usp16, Usp18, Usp28, Usp3, Usp32, Usp33, Usp34, Usp36, Usp37, Usp38, Usp39, Usp40, Usp42, Usp45, Usp46, Usp49, Usp53, Usp54, Usp6nl, Usp9x, Uspl1, Ust, Utp14b,
Utp15, Utp18, Utp20, Utp23, Utp25, Utp6, Utrn, Uty, Vamp1, Vamp2, Vamp8, Vangl1, Vapb, Vav1, Vav2, Vav3, Vcpip1, Vdr, Vezf1, Vezt, Vgll3, Vhl, Vkorc1l1, Vldlr, Vma12,
Vma21, Vmn1r66, Vnn1, Vopp1, Vps13b, Vps13c, Vps13d, Vps18, Vps25, Vps29, Vps33b, Vps35l, Vps37c, Vps4b, Vps50, Vps52, Vps53, Vps54, Vrk1, Vrk3, Vsir, Vtn, Vwa8, Wapl, Wars1,
Was, Washc4, Wasl, Wbp4, Wdcp, Wdfy1, Wdfy2, Wdfy3, Wdfy4, Wdr11, Wdr13, Wdr19, Wdr20, Wdr3, Wdr35, Wdr37, Wdr44, Wdr45, Wdr47, Wdr59, Wdr7, Wdr89, Wee1, Wfdc21, Wfs1,
Wipf1, Wipf2, Wiz, Wnk2, Wrn, Wrnip1, Wtap, Wwc2, Wwp1, Xab2, Xdh, Xiap, Xirp1, Xirp2, Xk, Xkr8, Xpo5, Xpo6, Xpo7, Xrcc2, Xrcc4, Xrn1, Xylb, Xylt2, Yaf2,
Yars2, Yeats2, Yes1, Yipf2, Yipf6, Ylpm1, Ypel2, Ypel4, Ythdc1, Ythdc2, Ythdf2, Ythdf3, Yy1, Zap70, Zbed6, Zbp1, Zbtb1, Zbtb10, Zbtb11, Zbtb12, Zbtb18, Zbtb20, Zbtb21, Zbtb24, Zbtb25,
Zbtb26, Zbtb33, Zbtb34, Zbtb35, Zbtb38, Zbtb39, Zbtb4, Zbtb41, Zbtb43, Zbtb44, Zbtb46, Zbtb47, Zbtb5, Zbtb6, Zbtb7a, Zbtb7b, Zbtb7c, Zbtb9, Zc3h12c, Zc3h12d, Zc3h13, Zc3h4, Zc3h6, Zc3h7a, Zc3h8,
Zc3hav1l, Zcchc10, Zcchc14, Zcchc2, Zcchc3, Zcchc4, Zcchc7, Zcchc8, Zdhhc1, Zdhhc12, Zdhhc13, Zdhhc15, Zdhhc17, Zdhhc2, Zdhhc20, Zdhhc21, Zdhhc3, Zdhhc6, Zdhhc7, Zdhhc8, Zdhhc9, Zeb2, Zer1, Zfand2a, Zfand4,
Zfand5, Zfand6, Zfc3h1, Zfhx2, Zfhx3, Zfhx4, Zfp119a, Zfp120, Zfp141, Zfp143, Zfp148, Zfp157, Zfp160, Zfp189, Zfp213, Zfp217, Zfp236, Zfp24, Zfp248, Zfp251, Zfp26, Zfp263, Zfp266, Zfp273, Zfp275,
Zfp277, Zfp280b, Zfp280c, Zfp280d, Zfp281, Zfp282, Zfp292, Zfp317, Zfp318, Zfp322a, Zfp326, Zfp346, Zfp354c, Zfp36, Zfp362, Zfp367, Zfp369, Zfp384, Zfp385b, Zfp39, Zfp398, Zfp407, Zfp408, Zfp41, Zfp410,
Zfp438, Zfp445, Zfp449, Zfp451, Zfp456, Zfp46, Zfp462, Zfp472, Zfp473, Zfp503, Zfp507, Zfp51, Zfp512, Zfp512b, Zfp513, Zfp516, Zfp518a, Zfp518b, Zfp52, Zfp526, Zfp53, Zfp532, Zfp568, Zfp58, Zfp580,
Zfp592, Zfp597, Zfp599, Zfp60, Zfp608, Zfp609, Zfp62, Zfp622, Zfp638, Zfp639, Zfp641, Zfp644, Zfp646, Zfp65, Zfp652, Zfp654, Zfp655, Zfp677, Zfp687, Zfp689, Zfp69, Zfp697, Zfp703, Zfp704, Zfp707,
Zfp708, Zfp710, Zfp712, Zfp715, Zfp729a, Zfp729b, Zfp738, Zfp748, Zfp760, Zfp763, Zfp770, Zfp775, Zfp777, Zfp800, Zfp810, Zfp827, Zfp831, Zfp865, Zfp866, Zfp87, Zfp871, Zfp874a, Zfp874b, Zfp9, Zfp90,
Zfp933, Zfp948, Zfp952, Zfp954, Zfp955b, Zfp961, Zfta, Zfx, Zfyve16, Zfyve21, Zfyve9, Zgrf1, Zhx1, Zhx2, Zhx3, Zic1, Zkscan1, Zkscan3, Zkscan8, Zmat3, Zmiz1, Zmpste24, Zmym1, Zmym2, Zmym5,
Zmym6, Zng1, Znrd2, Znrf1, Znrf2, Znrf3, Zpr1, Zranb1, Zrsr2-ps1, Zscan12, Zscan22, Zscan26, Zscan29, Zswim3, Zswim4, Zwilch, Zxdc, Zyg11a, Zyg11b, Zzef1, Zzz3

Targets supported by HITS-CLIP; Luciferase Reporter Assay; Other; qPCR; sRNA-Seq; Western Blot (2):
- Mapk14 (mitogen-activated protein kinase 14)
- Stat3 (signal transducer and activator of transcription 3)

Targets supported by HITS-CLIP; Western Blot (1):
Ulk1

Targets supported by HITS-CLIP; qCLASH (247):
2510009E07Rik, Aak1, Abi2, Abl2, Acbd5, Ago1, Ago2, Agps, Aldh6a1, Ankhd1, Ankrd13c, Ankrd33b, Ap4b1, Appl2, Arhgap11a, Arid2, Arid4b, Atad2b, Atg16l1, Atg2a, Atp6v0a2, Atp6v0e, Avl9, Bcap29, Bet1l,
Birc6, Bmp2k, Bmpr2, Brms1l, Caml, Camta2, Cbx4, Ccnd1, Ccng2, Cd83, Cdc25a, Cdc73, Cdsn, Cep350, Cep57, Cers6, Clec2i, Cnep1r1, Cry2, D030056L22Rik, Dcaf10, Dcbld2, Dcp1a, Ddhd2, Ddx49,
Dennd1b, Desi2, Dip2a, Dip2b, Dmxl1, Dmxl2, Dock11, Dot1l, Dph2, Dstyk, Dtl, Dusp11, Dusp2, E2f3, Echs1, Eea1, Ehd3, Ep300, Erlin1, Ern1, Fam219b, Farsb, Fbxl14, Fbxl5, Fnbp4
